Rex regulon
Staphylococcus epidermidis ATCC 12228, RegPrecise 3

Biological process: Energy metabolism
Effector: NADH
Regulator family: Rex
Regulator locus tag: SE1647
Regulog: Rex - Staphylococcaceae
Regulator type: Transcription factor
Regulation mode: repressor
Size: 27 genes in 12 operons
Method: comparative genomics reconstruction; positions are relative to the first gene's start codon

Regulated operons:
Operon frp
  Sites: TAGTAAAAACATTCACAA at -208 (score 4.9); ATGTGATTTAATTCACTA at -164 (score 5.3)
  frp (SE2073): NAD(P)H-flavin oxidoreductase
Operon ddh
  Sites: TAGTGAATTAAATCACAT at -100 (score 5.5); TTGTGAATGTTTTTACTA at -56 (score 4.9)
  ddh (SE2074): D-lactate dehydrogenase (EC 1.1.1.28)
Operon arcA-arcD-arcR2-arcB-arcC
  Site: TTGTGAATTAAATCACAC at -76 (score 5.5)
  arcA (SE0106): Arginine deiminase (EC 3.5.3.6)
  arcD (SE0105): Arginine/ornithine antiporter ArcD
  arcR2 (SE0104): Transcriptional regulator ArcR essential for anaerobic expression of the ADI pathway, Crp/Fnr family
  arcB (SE0103): Ornithine carbamoyltransferase (EC 2.1.3.3)
  arcC (SE0102): Carbamate kinase (EC 2.7.2.2)
Operon arcA-arcB
  Site: ATGTGATAATCATCACGA at -76 (score 4.8)
  arcA (SE2217): Arginine deiminase (EC 3.5.3.6)
  arcB (SE2216): Ornithine carbamoyltransferase (EC 2.1.3.3)
Operon adhE
  Site: TTGTGAATTATTTCACAA at -38 (score 6.1)
  adhE (SE0506): Alcohol dehydrogenase (EC 1.1.1.1), Fe-dependent; Acetaldehyde dehydrogenase (EC 1.2.1.10)
Operon adhB
  Site: TTGCGAAAAATTTCACAT at -37 (score 5.4)
  adhB (SE2098): Alcohol dehydrogenase (EC 1.1.1.1), Zn-dependent
Operon srrA-srrB
  Site: TTGATATTTTTTTCACAA at -104 (score 4.9)
  srrA (SE1176): Staphylococcal respiratory response protein SrrA
  srrB (SE1175): Staphylococcal respiratory response protein SrrB
Operon SE2038
  Site: TTGTGAAATGTATCACAA at -91 (score 5.7)
  SE2038: conserved hypothetical protein
Operon pflB-pflA
  Site: ATGTGAAATTAATCACAT at -74 (score 5.8)
  pflB (SE0214): Pyruvate formate-lyase (EC 2.3.1.54)
  pflA (SE0215): Pyruvate formate-lyase activating enzyme (EC 1.97.1.4)
Operon nasD-nasE-nasF
  Site: ATGTGAATTACATCACAA at -145 (score 5.6)
  nasD (SE1978): Nitrite reductase [NAD(P)H] large subunit (EC 1.7.1.4)
  nasE (SE1977): Nitrite reductase [NAD(P)H] small subunit (EC 1.7.1.4)
  nasF (SE1976): Uroporphyrinogen-III methyltransferase (EC 2.1.1.107)
Operon narK
  Site: ATGTTCATATTTTCACAA at -149 (score 4.9)
  narK (SE1968): nitrate-nitrite antiporter
Operon narG-narH-narJ-narI-nreA-nreB-nreC
  Site: TTGTGAAAAAATGTACAA at -86 (score 5.5)
  narG (SE1975): Respiratory nitrate reductase alpha chain (EC 1.7.99.4)
  narH (SE1974): Respiratory nitrate reductase beta chain (EC 1.7.99.4)
  narJ (SE1973): Respiratory nitrate reductase delta chain (EC 1.7.99.4)
  narI (SE1972): Respiratory nitrate reductase gamma chain (EC 1.7.99.4)
  nreA (SE1971): control of nitrate reduction protein NreA
  nreB (SE1970): nitrate respiration regulation two-component system, sensor histidine kinase NreB
  nreC (SE1969): two-component response regulator NreC
